MNXR96714: MNXR1163

Reaction: H(+) (MNXM1) [side 1] + ADP (MNXM40333) [side 1] + cholesterol (MNXM726122) [side 1] + phosphate (MNXM9) [side 1] = ATP (MNXM3) [side 1] + cholesterol (MNXM726122) [side 2] + H2O (WATER) [side 1]
Mass and charge balanced. Transport between compartments.
Compounds:
- H(+) (MNXM1; mnx:PROTON), H, charge 1, SMILES [H+]
- ADP (MNXM40333; chebi:456216), C10H12N5O10P2, charge -3, SMILES NC1=NC=NC2=C1N=CN2[C@@H]1O[C@H](COP(=O)([O-])OP(=O)([O-])[O-])[C@@H](O)[C@H]1O
- cholesterol (MNXM726122; chebi:16113), C27H46O, charge 0, SMILES CC(C)CCC[C@@H](C)[C@H]1CC[C@H]2[C@@H]3CC=C4C[C@@H](O)CC[C@]4(C)[C@H]3CC[C@]12C
- phosphate (MNXM9; chebi:43474), HO4P, charge -2, SMILES [H]OP(=O)([O-])[O-]
- ATP (MNXM3; chebi:30616), C10H12N5O13P3, charge -4, SMILES NC1=NC=NC2=C1N=CN2[C@@H]1O[C@H](COP(=O)([O-])OP(=O)([O-])OP(=O)([O-])[O-])[C@@H](O)[C@H]1O
- H2O (WATER; mnx:WATER), H2O, charge 0, SMILES [H]O[H]

The same reaction in each source database:
- BiGG CHSTEROLt_1 (MNXR1163): ADP C10H12N5O10P2 [cytosol] + H+ [cytosol] + Phosphate [cytosol] + Chsterol c [cytosol] = ATP C10H12N5O13P3 [cytosol] + H2O H2O [cytosol] + Chsterol c [extracellular]
- BiGG CHSTEROLtg (Cholesterol efflux (ATP depedent), golgi): ADP C10H12N5O10P2 [cytosol] + H+ [cytosol] + Phosphate [cytosol] + Chsterol c [cytosol] = ATP C10H12N5O13P3 [cytosol] + H2O H2O [cytosol] + Chsterol c [Golgi]
- VMH CHSTEROLtg: Water [cytosol] + ATP [cytosol] + cholesterol [Golgi] => h [cytosol] + ADP [cytosol] + hydrogenphosphate [cytosol] + cholesterol [cytosol]
